yhaX
Bacillus subtilis 168, DBTBS 4.1

Genes
Genes Synonyms Direction Genome position Function COG ID
yhaX
+ 1056702..1057568 COG0561R

Operon evidence: Genome analysis
Reference: Homuth G, et al. (1999)

Promoters

Binding factor Regulation Location Absolute position Binding seq.(cis-element) Experimental evidence
SigE Promoter -39:+9 1056632..1056679 GTTGTTCTAAACACAGAGACAGGGTCATATCCTATACACAAGTACAGT Eichenberger P, et al. (2003): AR, 5'-RACE-PCR
Feucht A, et al. (2003): AR DB RG

Terminator

Terminator sequence Absolute position Position from stop codon Free energy [kcal/mol] Downstream of
AAAAAGCCGCTCGCGCCCTGACAGGTGCGGCGGCTTTTTTGCCGGATTG
     >>>>>>>>>>>>      <<<<<<<<<<<
1057573..1057601
5..33
-22.5
yhaX
